Pathway: Phospholipid metabolism
Organism: Dictyostelium discoideum (Social amoeba)

Class: Phospholipid metabolism

Member: Phospholipid-inositol phosphatase, gene plip, UniProt Q86IG3, EC 3.1.3.-
  a 1,2-diacyl-sn-glycero-3-phospho-(1D-myo-inositol-5-phosphate) + H2O => a 1,2-diacyl-sn-glycero-3-phospho-(1D-myo-inositol) + phosphate [RHEA:41147] PMID:12878591
  1,2-dioctanoyl-sn-glycero-3-phospho-(1D-myo-inositol-5-phosphate) + H2O => 1,2-dioctanoyl-sn-glycero-3-phospho-(1D-myo-inositol) + phosphate [RHEA:42308] PMID:12878591
  1-O-alkyl-2-acyl-sn-glycero-3-phospho-(1'-myo-inositol-5'-phosphate) + H2O => 1-O-alkyl-2-acyl-sn-glycero-3-phospho-1D-myo-inositol + phosphate [RHEA:67744] PMID:12878591
  Location: Membrane; Single-pass membrane protein. Golgi apparatus membrane
  Evidence for the pathway: curator inference (PMID:12878591)
Member: Taffazin, gene taz, UniProt Q54DX7, EC 2.3.1.-
  a 1-acyl-sn-glycero-3-phosphate + a 1,2-diacyl-sn-glycero-3-phospho-(1'-sn-glycerol) <=> 1-acyl-sn-glycero-3-phospho-(1'-sn-glycerol) + a 1,2-diacyl-sn-glycero-3-phosphate [RHEA:67748]
  1-hexadecanoyl-2-(9Z,12Z-octadecadienoyl)-sn-glycero-3-phospho-(1'-sn-glycerol) + 1-(9Z-octadecenoyl)-sn-glycero-3-phosphate <=> 1-(9Z)-octadecenoyl-2-(9Z,12Z)-octadecadienoyl-sn-glycero-3-phosphate + 1-hexadecanoyl-sn-glycero-3-phospho-(1'-sn-glycerol) [RHEA:67752]
  1'-[1,2-diacyl-sn-glycero-3-phospho],3'-[1-acyl-sn-glycero-3-phospho]-glycerol + a 1,2-diacyl-sn-glycero-3-phosphocholine <=> a cardiolipin + a 1-acyl-sn-glycero-3-phosphocholine [RHEA:33731]
  1-hexadecanoyl-2-(9Z,12Z-octadecadienoyl)-sn-glycero-3-phosphocholine + 1-hexadecanoyl-sn-glycero-3-phosphocholine <=> 2-(9Z,12Z-octadecadienoyl)-sn-glycero-3-phosphocholine + 1,2-dihexadecanoyl-sn-glycero-3-phosphocholine [RHEA:68988]
  1,2-di-(9Z-octadecenoyl)-sn-glycero-3-phosphocholine + 1-hexadecanoyl-sn-glycero-3-phosphocholine <=> 1-hexadecanoyl-2-(9Z-octadecenoyl)-sn-glycero-3-phosphocholine + 1-(9Z-octadecenoyl)-sn-glycero-3-phosphocholine [RHEA:43816]
  Location: Mitochondrion outer membrane; Peripheral membrane protein; Intermembrane side. Mitochondrion inner membrane; Peripheral membrane protein; Intermembrane side
  Evidence for the pathway: by similarity
